MNXR160834: reaction in the MetaNetX namespace

Reaction: Hexacosanoyl-CoA (MNXM1093160) + 5 malonyl-CoA (MNXM1106093) + 5 (S)-methylmalonyl-CoA (MNXM1107904) + 20 NADPH (MNXM738702) = PENTA-METHYL-TRICONTANOYL (MNXM1094010) + 10 CO2 (MNXM13) + 20 NADP(+) (MNXM5) + 11 CoA (MNXM727276) + 8 H2O (WATER)
Not balanced or not checked.
Compounds:
- Hexacosanoyl-CoA (MNXM1093160; biggM:hexcoa)
- malonyl-CoA (MNXM1106093; chebi:57384), C24H33N7O19P3S, charge -5, SMILES CC(C)(COP(=O)([O-])OP(=O)([O-])OC[C@H]1O[C@@H](N2C=NC3=C2N=CN=C3N)[C@H](O)[C@@H]1OP(=O)([O-])[O-])[C@@H](O)C(=O)NCCC(=O)NCCSC(=O)CC(=O)[O-]
- (S)-methylmalonyl-CoA (MNXM1107904; chebi:57327), C25H35N7O19P3S, charge -5, SMILES C[C@@H](C(=O)[O-])C(=O)SCCNC(=O)CCNC(=O)[C@H](O)C(C)(C)COP(=O)([O-])OP(=O)([O-])OC[C@H]1O[C@@H](N2C=NC3=C2N=CN=C3N)[C@H](O)[C@@H]1OP(=O)([O-])[O-]
- NADPH (MNXM738702; chebi:57783), C21H26N7O17P3, charge -4, SMILES NC(=O)C1=CN([C@@H]2O[C@H](COP(=O)([O-])OP(=O)([O-])OC[C@H]3O[C@@H](N4C=NC5=C4N=CN=C5N)[C@H](OP(=O)([O-])[O-])[C@@H]3O)[C@@H](O)[C@H]2O)C=CC1
- PENTA-METHYL-TRICONTANOYL (MNXM1094010; biggM:pmtri)
- CO2 (MNXM13; chebi:16526), CO2, charge 0, SMILES O=C=O
- NADP(+) (MNXM5; chebi:58349), C21H25N7O17P3, charge -3, SMILES NC(=O)C1=CC=C[N+]([C@@H]2O[C@H](COP(=O)([O-])OP(=O)([O-])OC[C@H]3O[C@@H](N4C=NC5=C4N=CN=C5N)[C@H](OP(=O)([O-])[O-])[C@@H]3O)[C@@H](O)[C@H]2O)=C1
- CoA (MNXM727276; chebi:57287), C21H32N7O16P3S, charge -4, SMILES CC(C)(COP(=O)([O-])OP(=O)([O-])OC[C@H]1O[C@@H](N2C=NC3=C2N=CN=C3N)[C@H](O)[C@@H]1OP(=O)([O-])[O-])[C@@H](O)C(=O)NCCC(=O)NCCS
- H2O (WATER; mnx:WATER), H2O, charge 0, SMILES [H]O[H]

The same reaction in each source database:
- BiGG PKS121: 10 CO2 CO2 + 11 Coenzyme A + 8 H2O H2O + 20 Nicotinamide adenine dinucleotide phosphate + PENTA-METHYL-TRICONTANOYL = 29 H+ + 5 Malonyl CoA C24H33N7O19P3S + 5 (S)-Methylmalonyl-CoA + 20 Nicotinamide adenine dinucleotide phosphate - reduced + Hexacosanoyl-CoA
